Pathway figure: The metabolic pathway of tryptophan and phenylalanine in ADHD
Paper: Metabolomic Insights into Attention Deficit Hyperactivity Disorder: A Scoping Review. Maria Jose Muñoz-Zabaleta, et al. Metabolites. 2025 Feb;15(2). PMC11857725, F2
Possible Homo sapiens genes, matched automatically to the figure's text: DDC, AANAT, ASMT, PAH, ACMSD, KYNU, TH, DBH, PNMT, COMT

Caption: Schematic of the metabolic pathway of tryptophan and phenylalanine in ADHD. (a) Tryptophan metabolism pathway. Metabolites (blue rectangle): 5-HTP—5-Hydroxytryptophan, 5-HT—5-Hydroxytryptamine (serotonin), NAS—N-acetylserotonin, MEL—melatonin, KYN—kynurenine, 3-HK—3-hydroxykynurenine, 3-HAA—3-hydroxyanthranilic acid, QUIN—quinolinic acid, KYNA—kynurenic acid, XAN—Xanthurenic Acid, PIC—picolinic acid, NAD+—Nicotinamide Adenine Dinucleotide. Enzymes (yellow and red ovals): IDO—indoleamine 2,3-dioxygenas, THP1—tryptophan hydroxylase 1, THP2—tryptophan hydroxylase 2, KAT—kynurenine aminotransferase, KMO—kynurenine 3-monooxygenas, KYNU—kynureninase, ACMSD—Aminocarboxymuconate Semialdehyde Decarboxylase, HAAO—3-hydroxyanthranilate 3,4-dioxygenase. (b) Tyrosine metabolism pathway. Stars indicate damage reported in the literature to enzymes in this pathway. Metabolites (green rectangle): Phe—phenylalanine, Tyr—tyrosine, L-DOPA—L-3,4-Dihydroxyphenylalanine, DA—dopamine, NE—norepinephrine, EPI—epinephrine, DOPAL—3,4-dihydroxyphenylacetaldehyde, DOPAC—3,4-dihydroxyphenylacetic acid, DOPEGAL—3,4-Dihydroxyphenylglycolaldehyde, HVA—homovanillic acid, VMA—vanillylmandelic acid, DHPAA—3,4-Dihydroxyphenylacetic Acid. Enzymes (yellow ovals): PAH—phenylalanine hydroxylase, TH—tyrosine hydroxylase, AADC—aromatic L-amino acid decarboxylase, DDC—DOPA decarboxylase, DBH—dopamine β-hydroxylase, PNMT—phenylethanolamine N-methyltransferase, ALDH—aldehyde dehydrogenase, COMT—catechol-O-methyltransferase, MAO—monoamine oxidase. Normal enzymatic activity. Inhibited enzymatic activity
